One subsystem of Escherichia coli str. B substr. BL21(DE3) (BioModels MODEL2408040002), a genome-scale metabolic model of Escherichia coli: 6 reactions and 9 genes.
The model assigns no subsystems; reactions are grouped by the KEGG pathway of their KEGG reaction, so a group may be only a fragment of its pathway.

1. Glutamate racemase, EC 5.1.1.3
   D-Glutamate <-> L-Glutamate  (cytosol)
   Genes: murI

2. Glutamate dehydrogenase (NADP), EC 1.4.1.13, 1.4.1.3, 1.4.1.4
   L-Glutamate + H2O + NADP+ <-> 2-Oxoglutarate + H+ + NADPH + Ammonium  (cytosol)
   Genes: gdhA or (gltD and gltB)

3. UDP-N-acetylmuramoyl-L-alanine synthetase, EC 6.3.2.8
   L-Alanine + ATP + UDP-N-acetylmuramate -> ADP + H+ + Phosphate + UDP-N-acetylmuramoyl-L-alanine  (cytosol)
   Genes: murC

4. UDP-N-acetylmuramoyl-L-alanyl-D-glutamate synthetase, EC 6.3.2.9
   ATP + D-Glutamate + UDP-N-acetylmuramoyl-L-alanine -> ADP + H+ + Phosphate + UDP-N-acetylmuramoyl-L-alanyl-D-glutamate  (cytosol)
   Genes: murD

5. Glutaminase, EC 1.4.1.13, 1.4.7.1, 3.5.1.2, 3.5.1.38, 4.3.3.6, 6.3.4.2, 6.3.5.2, 6.3.5.4, 6.3.5.5
   L-Glutamine + H2O -> L-Glutamate + Ammonium  (cytosol)
   Genes: glsA or glsB

6. Glutaminase, EC 1.4.1.13, 1.4.7.1, 3.5.1.2, 3.5.1.38, 4.3.3.6, 6.3.4.2, 6.3.5.2, 6.3.5.4, 6.3.5.5
   L-Glutamine + H2O -> L-Glutamate + Ammonium  (periplasm)
   Genes: ansB

Genes: murI, murC, murD, glsA, glsB, ansB, gdhA, gltD, gltB

Subsystem: D-Glutamine and D-glutamate metabolism